MNXR173104: UDP-galactose:D-glucose 4-beta-D-galactosyltransferase

Reaction: UDP + H(+) + beta-lactose = UDP-alpha-D-galactose + alpha-D-glucose
Mass and charge balanced.
Compounds:
- UDP (MNXM1102128; chebi:58223), C9H11N2O12P2, charge -3, SMILES O=C1C=CN([C@@H]2O[C@H](COP(=O)([O-])OP(=O)([O-])[O-])[C@@H](O)[C@H]2O)C(=O)N1
- H(+) (MNXM1; mnx:PROTON), H, charge 1, SMILES [H+]
- beta-lactose (MNXM734837; chebi:36218), C12H22O11, charge 0, SMILES OC[C@H]1O[C@@H](O[C@H]2[C@H](O)[C@@H](O)[C@H](O)O[C@@H]2CO)[C@H](O)[C@@H](O)[C@H]1O
- UDP-alpha-D-galactose (MNXM1104754; chebi:66914), C15H22N2O17P2, charge -2, SMILES O=C1C=CN([C@@H]2O[C@H](COP(=O)([O-])OP(=O)([O-])O[C@H]3O[C@H](CO)[C@H](O)[C@H](O)[C@H]3O)[C@@H](O)[C@H]2O)C(=O)N1
- alpha-D-glucose (MNXM1105027; chebi:17925), C6H12O6, charge 0, SMILES OC[C@H]1O[C@H](O)[C@H](O)[C@@H](O)[C@@H]1O
EC numbers: 2.4.1.22 (lactose synthase)

The same reaction in each source database:
- ModelSEED rxn15048 (UDP-galactose:D-glucose 4-beta-D-galactosyltransferase; R00503): UDP-galactose + alpha-D-Glucose = UDP + beta-Lactose
